Reaction: 2,5-Dihydro-5-oxofuran-2-acetate <-> 2-Oxo-2,3-dihydrofuran-5-acetate (SABIO-RK)
Pathways: Benzoate degradation
KEGG Reaction: R04260